aculene A biosynthetic gene cluster (FunBGCs FBGC00385)

Organism: Aspergillus aculeatus ATCC 16872
Core enzymes: NRPS, TC (Class1)

Genes, in cluster order
- aneA (ASPACDRAFT_119783; XP_020056252.1): 2OG-Fe(II)-dependent dioxygenase AneA
- aneB (ASPACDRAFT_29371; XP_020056253.1): nonribosomal peptide synthetase AneB
- aneC (ASPACDRAFT_60731; XP_020056254.1): terpene synthase AneC
- aneD (ASPACDRAFT_60732; XP_020056255.1): cytochrome P450 monooxygenase AneD
- aneE (ASPACDRAFT_78840; XP_020056256.1): alpha/beta hydrolase AneE
- aneF (ASPACDRAFT_78841; XP_020056257.1): cytochrome P450 monooxygenase AneF
- aneG (ASPACDRAFT_119792; XP_020056258.1): cytochrome P450 monooxygenase AneG
- aneH (ASPACDRAFT_43554; XP_020056259.1): proline iminopeptidase AneH

References: PMID 31618514, doi:10.1002/anie.201910200